MNXR206716: reaction in the MetaNetX namespace

Reaction: 10,11-dihydro-LTB4-CoA (MNXM1560426) + O2 (MNXM735438) = 5(S),12(R)-dihydroxy-eicosa-2,8-trans-6,14-cis-tetraenoyl-CoA (MNXM1560427) + H2O2 (MNXM732620)
Mass and charge balanced.
Compounds:
- 10,11-dihydro-LTB4-CoA (MNXM1560426; vmhM:CE5969), C41H64N7O19P3S, charge -4, SMILES CCCCC/C=C\C[C@H](O)CC/C=C/C=C/[C@H](O)CCCC(=O)SCCN=C([O-])CCN=C([O-])[C@@H](O)C(C)(C)COP(=O)(O)OP(=O)(O)OC[C@@H]1O[C@H](N2C=NC3=C(N)N=CN=C32)[C@@H](O)[C@H]1OP(=O)([O-])[O-]
- O2 (MNXM735438; chebi:15379), O2, charge 0, SMILES O=O
- 5(S),12(R)-dihydroxy-eicosa-2,8-trans-6,14-cis-tetraenoyl-CoA (MNXM1560427; vmhM:CE5970), C41H62N7O19P3S, charge -4, SMILES CCCCC/C=C/C[C@@H](O)CC/C=C/C=C/[C@H](O)C/C=C/C(=O)SCCN=C([O-])CCN=C([O-])[C@@H](O)C(C)(C)COP(=O)(O)OP(=O)(O)OC[C@@H]1O[C@H](N2C=NC3=C(N)N=CN=C32)[C@@H](O)[C@H]1OP(=O)([O-])[O-]
- H2O2 (MNXM732620; chebi:16240), H2O2, charge 0, SMILES [H]OO[H]

The same reaction in each source database:
- VMH RE3445M: O2 + 10,11-dihydro-LTB4-CoA => Hydrogen peroxide + 5(S),12(R)-dihydroxy-eicosa-2,8-trans-6,14-cis-tetraenoyl-CoA
- VMH RE3445X: O2 + 10,11-dihydro-LTB4-CoA => Hydrogen peroxide + 5(S),12(R)-dihydroxy-eicosa-2,8-trans-6,14-cis-tetraenoyl-CoA
